Reaction: sulfur + 2 H(+) + cyanate + 2 Ferrocytochrome c = thiocyanate + 2 Ferricytochrome c + H2O
Mass and charge balanced.

The same reaction in each source database:
- KEGG: Thiocyanate + 2 Ferricytochrome c + H2O <=> Cyanate + Sulfur + 2 Ferrocytochrome c + H+

Names: thiocyanate:cytochrome c oxidoreductase (cyanate and sulfur-forming); thiocyanate desulfurase
EC numbers: 1.8.2.7 (thiocyanate desulfurase)
Source identifiers: KEGG R12631
MetaNetX MNXR192745
